MNXR122066: cannabidiolic acid synthase

Reaction: cannabidiolate + H2O2 = O2 + cannabinerolate
Mass and charge balanced.
EC numbers: 1.21.3.8 (cannabidiolic acid synthase)

The same reaction in each source database:
- MetaCyc RXN-7866: cannabinerolate + dioxygen => cannabidiolate + hydrogen peroxide
- ModelSEED rxn48246: O2 + CBNRA = H2O2 + Cannabidiolic acid
